Pathway figure: Diagrams of two types of CL synthesis pathways occurring in bacteria and eukaryotic mitochondria, respectively
Paper: The evolution of cardiolipin biosynthesis and maturation pathways and its implications for the evolution of eukaryotes. Hai-Feng Tian, et al. BMC Evol Biol. 2012;12:32-32. PMC3378450, F1

Caption: Diagrams of two types of CL synthesis pathways occurring in bacteria and eukaryotic mitochondria, respectively. (a) CLS_pld pathway in a bacterium; (b) CLS_cap and maturation pathways in a mitochondrion of a eukaryotic cell. ER, endoplasmic reticulum; PM, plasmamembrane; OM, out membrane of mitochondrion; IMS, intermembrane space; IM, innermembrane of mitochondrion. Dashed arrow indicates the upstream pathways that not displayed here.
